Curated chemical-gene interactions, Comparative Toxicogenomics Database
Organism: organism not stated

Interactions in context:
- DKK1 protein promotes the reaction [the compound results in decreased expression of CTNNB1 protein] (PMID 23872260)
- DKK1 protein promotes the reaction [the compound results in increased expression of GFAP protein] (PMID 23872260)
- DKK1 protein results in increased susceptibility to the compound (PMID 23872260)

Compound: wogonin (MeSH C085514)
